One subsystem of Smallbone2013 - Yeast metabolic model with modular rate law, merged with Pritchard 2002 (BioModels BIOMD0000000473), a genome-scale metabolic model of Saccharomyces cerevisiae S288C: 11 reactions.
The model assigns no subsystems; reactions are grouped by the KEGG pathway of their KEGG reaction, so a group may be only a fragment of its pathway.

1. 5,10-methylenetetrahydrofolate reductase (NADPH)
   5,10-methylenetetrahydrofolate + NADPH ⇌ 5-methyltetrahydrofolate + NADP(+)  (cell)

2. methionine synthase
   5-methyltetrahydrofolate + L-homocysteine ⇌ L-methionine + THF  (cell)

3. dihydrofolate reductase
   dihydrofolic acid + NADPH ⇌ NADP(+) + THF  (cell)

4. methylenetetrahydrofolate dehydrogenase (NADP)
   5,10-methylenetetrahydrofolate + NADP(+) ⇌ 5,10-methenyl-THF + NADPH  (cell)

5. methenyltetrahydrifikate cyclohydrolase
   5,10-methenyl-THF ⇌ 10-formyl-THF  (cell)

6. formate-tetrahydrofolate ligase
   ATP + formate + THF ⇌ 10-formyl-THF + ADP + phosphate  (cell)

7. glycinamide ribotide transformylase
   10-formyl-THF + 5-phospho-ribosyl-glycineamide ⇌ 5'-phosphoribosyl-N-formylglycineamide + THF  (cell)

8. glycine hydroxymethyltransferase
   5,10-methylenetetrahydrofolate + L-glycine ⇌ L-serine + THF  (cell)

9. phosphoribosylaminoimidazolecarboxamide formyltransferase
   10-formyl-THF + AICAR ⇌ phosphoribosyl-formamido-carboxamide + THF  (cell)

10. methylenetetrahydrofolate dehydrogenase (NAD)
   5,10-methenyl-THF + NADH ⇌ 5,10-methylenetetrahydrofolate + NAD  (cell)

11. thymidylate synthase
   5,10-methylenetetrahydrofolate + dUMP ⇌ dihydrofolic acid + dTMP  (cell)

Subsystem: One carbon pool by folate